Pathway figure: Effect of small DNA viruses on the ARF-p53 pathway
Paper: Small Tumor Antigen of Polyomaviruses: Role in Viral Life Cycle and Cell Transformation. Kamel Khalili, et al. J Cell Physiol. ;215(2):309-319. PMC2716072, F5

Caption: Effect of small DNA viruses on the ARF-p53 pathway. Different viral proteins from DNA tumor viruses affect the ARF-p53 pathway both negatively and positively. Genotoxic and oncogenic stress created by small DNA virus infections can induce p53 activation, which in turn results in the activation of downstream effectors including p21/Waf1 and MDM2. If the DNA damage created by the stress is extensive and irreparable, cells undergo apoptosis. If the DNA damage is mild, the p53 pathway induces a cell cycle arrest through p21/Waf1 until the DNA damage is repaired. Middle t antigen (PyMT-Ag) from murine polyomavirus, and immediate early protein (E1A) protein from adenovirus can induce the ARF-p53 pathway, which results in cell cycle arrest/apoptosis. Therefore, different viruses have evolved a number of strategies to inactivate the p53 pathway. JCV LT-Ag, SV40 LT-Ag HPV E6, and AD E1A-55K/E4-ORF6 can directly bind to p53 and inactivate it. AD E1B-19K inhibits p53-induced apoptosis. JCV LT-Ag, SV40 LT-Ag HPV E7, and AD E1A bind and inactivate pRB and thus bypass the p21/Waf1-induced cell cycle arrest. PySm t-Ag inhibits ARF-mediated activation of p53 by targeting PP2A. Sm t-Ag from SV40 and JCV may also inactivate the same pathway by targeting PP2A.
